Reactions of EC class SPONTANEOUS outside named pathways (BKMS-react)

1. C-132-carboxypyropheophorbide a = pyropheophorbide a + CO2
   enzyme:  (EC SPONTANEOUS)
   note: spontaneous conversion   following after R08975; natural substrates
   ids: KEGG R08976; MetaCyc RXN-13939; BRENDA BR48856
2. 2-iminoacetate + H2O = glyoxylate + NH3
   enzyme:  (EC SPONTANEOUS)
   note: natural substrates
   ids: MetaCyc RXN-13329; BRENDA BR50098
3. 2-aminomalonate semialdehyde = 2-aminoacetaldehyde + CO2
   enzyme:  (EC SPONTANEOUS)
   note: spontaneous   second step of two-step reaction (see R10984, R06126+R06830 / R10986, R10985+R06830); natural substrates
   ids: KEGG R06830; MetaCyc RXN-16002; BRENDA BR51340
4. NH3 + hydrogencarbonate = carbamate + H2O
   enzyme:  (EC SPONTANEOUS)
   note: natural substrates
   ids: MetaCyc RXN-19659; BRENDA BR52486
5. FMN-N5-oxide + NADH = FMN + H2O + NAD+ + H+
   enzyme:  (EC SPONTANEOUS)
   note: Flavin-N5-oxide reacts readily with NADH to give oxidized flavin |CITS: [28784589]|.; natural substrates
   ids: MetaCyc RXN-20706; BRENDA BR52986
6. N,N-dihydroxy-L-aspartate = (2S)-2-nitrosobutanedioate + H2O
   enzyme:  (EC SPONTANEOUS)
   note: natural substrates
   ids: MetaCyc RXN-22531; BRENDA BR53340
7. N-Acetyl-D-glucosamino-1,5-lactone + H2O <=> N-Acetyl-D-glucosaminate
   enzyme:  (EC SPONTANEOUS)
   note: natural substrates
   ids: MetaCyc RXN-22725; BRENDA BR53411
8. 2-iminosuccinate + H2O = oxaloacetate + NH3
   enzyme:  (EC SPONTANEOUS)
   note: natural substrates
   ids: MetaCyc RXN-9771; BRENDA BR53442
9. 2-aminocrotonate + H2O = 2-oxobutanoate + NH3
   enzyme:  (EC SPONTANEOUS)
   note: spontaneous   two-step reaction (see R11101+R11098); natural substrates
   ids: KEGG R08637; BRENDA BS454175
10. (2R,3R)-3-Methylglutamyl-5-semialdehyde-N6-lysine <=> L-Pyrrolysine + H2O
   enzyme:  (EC SPONTANEOUS)
   note: natural substrates
   ids: MetaCyc RXN-13085
11. 2 2-Aminophenol + Oxygen <=> 2 6-Iminocyclohexa-2,4-dienone + 2 H2O
   enzyme:  (EC SPONTANEOUS)
   note: the former part of multi-step reaction (see R00074, R08762+R08763)   subsequently R08763; A flavoprotein. While the enzyme from the plant Tecoma stans is activated by Mn(2+) |CITS: [14170322]|, that from the bacterium Streptomyces griseus (GriF) requires Cu(2+) for maximal activity.  Two molecules of the product 6-iminocyclohexa-2,4-dienone spontaneously condense with oxidation to yield 2-aminophenoxazin-3-one |CITS: [16282322]|. 3-amino-4-hydroxybenzaldehyde, which has a -CHO group at the para position with respect to the hydroxy group of 2-aminophenol, was found to be the best substrate for GriF |CITS: [16282322]|.; natural substrates
   ids: KEGG R08762; MetaCyc RXN-13159
12. (S)-Methylmalonate semialdehyde <=> (R)-Methylmalonate semialdehyde
   enzyme:  (EC SPONTANEOUS)
   note: natural substrates
   ids: MetaCyc RXN-14056
13. 6-Hydroxyhexan-6-olide <=> Adipate semialdehyde
   enzyme:  (EC SPONTANEOUS)
   note: spontaneous (following 1.14.13.66 or R03281 reaction); natural substrates
   ids: KEGG R05098; MetaCyc RXN-14101
14. Dihydrobiopterin <=> 7,8-Dihydrobiopterin
   enzyme:  (EC SPONTANEOUS)
   note: |FRAME: BIOPTERIN| is a more stable tautomeric form than |FRAME: CPD-15159|, and thus the latter slowly converts to the former.; natural substrates
   ids: MetaCyc RXN-21000
15. (Z)-3-Ureidoacrylate peracid + NADH + H+ <=> Ureidoacrylate + NAD+ + H2O
   enzyme:  (EC SPONTANEOUS)
   note: natural substrates
   ids: MetaCyc RXN0-6450
16. Sulfite + Sulfur <=> Thiosulfate
   enzyme:  (EC SPONTANEOUS)
   note: non-enzymatic; natural substrates
   ids: KEGG R00864
17. 5-Hydroxyisourate + H+ + H2O <=> (R)(-)-Allantoin + CO2
   enzyme:  (EC SPONTANEOUS)
   note: spontaneous; natural substrates
   ids: KEGG R06063
18. 5-Hydroxyisourate + H+ + H2O <=> (S)-Allantoin + CO2
   enzyme:  (EC SPONTANEOUS)
   note: spontaneous; natural substrates
   ids: KEGG R06064
19. 1-Hydroxyalkyl-sn-glycerol <=> Aldehyde + Glycerol
   enzyme:  (EC SPONTANEOUS)
   note: spontaneous (following R12593); natural substrates, generic
   ids: KEGG R08372
20. 4-[(Hydroxymethyl)nitrosoamino]-1-(3-pyridinyl)-1-butanone <=> 4-(Nitrosoamino)-1-(3-pyridinyl)-1-butanone + Formaldehyde
   enzyme:  (EC SPONTANEOUS)
   note: natural substrates
   ids: 
21. alpha-[3-[(Hydroxymethyl)nitrosoamino]propyl]-3-pyridinemethanol <=> alpha-[3-(Nitrosoamino)propyl]-3-pyridinemethanol + Formaldehyde
   enzyme:  (EC SPONTANEOUS)
   note: natural substrates
   ids: 
22. 4-Hydroxy-4-(methylnitrosoamino)-1-(3-pyridinyl)-1-butanone <=> 4-Oxo-1-(3-pyridyl)-1-butanone + N-Nitrosomethanamine
   enzyme:  (EC SPONTANEOUS)
   note: natural substrates
   ids: 
23. 1-(Methylnitrosoamino)-4-(3-pyridinyl)-1,4-butanediol <=> 5-(3-Pyridyl)-2-hydroxytetrahydrofuran + N-Nitrosomethanamine
   enzyme:  (EC SPONTANEOUS)
   note: natural substrates
   ids: 
24. 4-(Nitrosoamino)-1-(3-pyridinyl)-1-butanone + H2O <=> 4-Hydroxy-1-(3-pyridinyl)-1-butanone + Nitrogen + H2O
   enzyme:  (EC SPONTANEOUS)
   note: natural substrates
   ids: 
25. alpha-[3-(Nitrosoamino)propyl]-3-pyridinemethanol + H2O <=> 1-(3-Pyridinyl)-1,4-butanediol + Nitrogen + H2O
   enzyme:  (EC SPONTANEOUS)
   note: natural substrates
   ids: 
26. Papaveroxine <=> Narcotine hemiacetal
   enzyme:  (EC SPONTANEOUS)
   note: natural substrates
   ids: 
27. Thiamine <=> N-Formyl-4-amino-5-aminomethyl-2-methylpyrimidine
   enzyme:  (EC SPONTANEOUS)
   note: natural substrates
   ids: 
28. 4'-O-Desmethylpapaveroxine <=> Narcotoline hemiacetal
   enzyme:  (EC SPONTANEOUS)
   note: natural substrates
   ids: 
29. 6-Lactoyl-5,6,7,8-tetrahydropterin <=> Sepiapterin
   enzyme:  (EC SPONTANEOUS)
   note: natural substrates
   ids: 
30. Isonicotinoyl radical + NAD+ <=> Isonicotinoyl-NAD adduct
   enzyme:  (EC SPONTANEOUS)
   note: natural substrates
   ids: 
31. Isonicotinoyl radical + NADP+ <=> Isonicotinoyl-NADP adduct
   enzyme:  (EC SPONTANEOUS)
   note: natural substrates
   ids: 
32. (9Z,15Z)-(13S)-12,13-Epoxyoctadeca-9,11,15-trienoic acid + H2O <=> 9-Hydroxy-12-oxo-10(E),15(Z)-octadecadienoic acid
   enzyme:  (EC SPONTANEOUS)
   note: natural substrates
   ids: 
33. (-)-jasmonoyl-L-isoleucine = (+)-7-epi-jasmonoyl-L-isoleucine
   enzyme:  (EC SPONTANEOUS)
   note: These two compounds can interconvert spontaneously through epimerization |CITS: [19025383]|. High pH and elevated temperatures increase the ratio of |FRAME: CPD-11232| to |FRAME: CPD-11259| |CITS: [19025383]|.; natural substrates
   ids: MetaCyc RXN-10454
34. cis-enol-3-oxomelilotoyl-CoA = 4-hydroxycoumarin + coenzyme A
   enzyme:  (EC SPONTANEOUS)
   note: The cis-enol configuration of 3-oxomelilotic acid undergoes spontaneous lactonization to give 4-hydroxycoumarin |CITS: [19757094]|.; natural substrates
   ids: MetaCyc RXN-11173
35. L-ascorbate + oxidized c-type cytochrome = dehydroascorbate + reduced c-type cytochrome + H+
   enzyme:  (EC SPONTANEOUS)
   note: This spontaneous reaction is described as a second reaction in the entry for |FRAME: GALACTONOLACTONE-DEHYDROGENASE-RXN "EC 1.3.2.3, L-galactonolactone dehydrogenase"|.; natural substrates, generic, protein
   ids: MetaCyc RXN-12876
36. 7-O-methylluteone epoxide + reduced two electron carrier = dihydrofurano derivative + oxidized electron carrier
   enzyme:  (EC SPONTANEOUS)
   note: The reaction cannot be balanced, since the authors did not provide any details for this supposedly spontaneous process.; natural substrates, generic
   ids: MetaCyc RXN-14894
37. [protein]-L-tyrosine + dioxygen = topaquinone + hydrogen peroxide + H+
   enzyme:  (EC SPONTANEOUS)
   note: The reaction occurrs spontaneously in the presence of copper ion and molecular oxygen |CITS: [8082796][7798196][7718554][8798429][9047291][10074341][10736168][10736169][12134140]|.; natural substrates, protein
   ids: MetaCyc RXN-16454
38. S-adenosyl-L-methionine = (R)-S-adenosyl-L-methionine
   enzyme:  (EC SPONTANEOUS)
   note: |FRAME: S-ADENOSYLMETHIONINE| is formed by |FRAME: EC-2.5.1.6| and bears an S configuration at the sulfur atom. The chiral sulfonium of AdoMet spontaneously racemizes to form a mixture of S and R isomers of AdoMet under physiological conditions, reducing its activity, as the R isomer is not accepted as a substrate for AdoMet-dependent methyltransferases |CITS: [12419350]|.; natural substrates
   ids: MetaCyc RXN-20459
39. amicoumacin A + H+ = amicoumacin C + ammonium
   enzyme:  (EC SPONTANEOUS)
   note: |FRAME: CPD-22564 "Amicoumacin C"| is an inactive form of the antibiotic |FRAME: CPD-22562|, generated by the spontaneous deamination of |FRAME: CPD-22562|, or by the spontaneous dehydration of |FRAME: CPD-22563| (itself an inactive form generated by spontaneous deamidation |CITS: [30181282]|.; natural substrates
   ids: MetaCyc RXN-20943
40. amicoumacin A + H2O = amicoumacin B + ammonium
   enzyme:  (EC SPONTANEOUS)
   note: |FRAME: CPD-22563 "Amicoumacin B"| is an inactive form of the antibiotic |FRAME: CPD-22562|, generated by spontaneous deamidation |CITS: [30181282]|.; natural substrates
   ids: MetaCyc RXN-20944
41. amicoumacin B + H+ = amicoumacin C + H2O
   enzyme:  (EC SPONTANEOUS)
   note: |FRAME: CPD-22564 "Amicoumacin C"| is an inactive form of the antibiotic |FRAME: CPD-22562|, generated by the spontaneous deamination of |FRAME: CPD-22562|, or by the spontaneous dehydration of |FRAME: CPD-22563| (itself an inactive form generated by spontaneous deamidation |CITS: [30181282]|.; natural substrates
   ids: MetaCyc RXN-20945
42. arsenous acid + sulfur(0) = sulfanylarsonate + H+
   enzyme:  (EC SPONTANEOUS)
   note: This reaction occurrs spontaneously in natural sulfidic environments. The sulfur is produced from H2S by bacteria |CITS: [16173549]|.; natural substrates
   ids: MetaCyc RXN-22402
43. aldehydo-D-glucose + L-leucine = N-(1-deoxy-D-fructos-1-yl)-L-leucine + H2O
   enzyme:  (EC SPONTANEOUS)
   note: |FRAME: CPD-25235 Fructosyl-L-leucine| is formed by the non-enzymatic reaction of the aldehyde group of |FRAME: CPD-15374| with the amino groupe of |FRAME: LEU| (the Maillard reaction), followed by a spontaneous isomerization of the sugar, referred to as an Amadori rearrangement |CITS: [2675036]|.; natural substrates
   ids: MetaCyc RXN-22774
44. aldehydo-D-glucose + L-valine = N-(1-deoxy-D-fructos-1-yl)-L-valine + H2O
   enzyme:  (EC SPONTANEOUS)
   note: |FRAME: CPD-25236 "Fructosyl-L-valine"| is formed by the non-enzymatic reaction of the aldehyde group of |FRAME: CPD-15374| with the amino group of |FRAME: VAL| (the Maillard reaction), followed by a spontaneous isomerization of the sugar, referred to as an Amadori rearrangement |CITS: [2675036]|.; natural substrates
   ids: MetaCyc RXN-22775
45. aldehydo-D-glucose + glycine = N-(1-deoxy-D-fructos-1-yl)glycine + H2O
   enzyme:  (EC SPONTANEOUS)
   note: The spontaneous Maillard reaction between |FRAME: CPD-15374| and |FRAME: GLY| forms an unstable product that rearranges to form the stable ketoamine product (or amadori compound) |FRAME: FRUCTOSEGLYCINE|.; natural substrates
   ids: MetaCyc RXN-22776
46. aldehydo-D-glucose + L-lysine = N1-(1-deoxy-D-fructos-1-yl)-L-lysine + H2O + H+
   enzyme:  (EC SPONTANEOUS)
   note: |FRAME: FRUCTOSELYSINE| is formed by the non-enzymatic reaction of the aldehyde group of |FRAME: CPD-15374| with the α-amine of |FRAME: LYS| (the Maillard reaction), followed by a spontaneous isomerization of the sugar, referred to as an Amadori rearrangement |CITS: [2675036]|.; natural substrates
   ids: MetaCyc RXN-22777
47. aldehydo-D-glucose + L-alanine = N-(1-deoxy-D-fructos-1-yl)-L-alanine + H2O
   enzyme:  (EC SPONTANEOUS)
   note: |FRAME: CPD-25241 "Fructosyl-L-alaline"| is formed by the non-enzymatic reaction of the aldehyde group of |FRAME: CPD-15374| with the amino group of |FRAME: L-ALPHA-ALANINE| (the Maillard reaction), followed by a spontaneous isomerization of the sugar, referred to as an Amadori rearrangement |CITS: [2675036]|.; natural substrates
   ids: MetaCyc RXN-22778
48. aldehydo-D-glucose + primary amine = N-(1-deoxy-D-fructos-1-yl)amine + H2O
   enzyme:  (EC SPONTANEOUS)
   note: |FRAME: CPD-25244 "Fructosyl-amines" are formed by the non-enzymatic reaction of the aldehyde group of |FRAME: CPD-15374| with an amino group (the Maillard reaction), followed by a spontaneous isomerization of the sugar, referred to as an Amadori rearrangement |CITS: [2675036]|.; natural substrates
   ids: MetaCyc RXN-22782
49. aldehydo-D-glucose + L-glutamine = N-(1-deoxy-D-fructos-1-yl)-L-glutamine + H2O
   enzyme:  (EC SPONTANEOUS)
   note: |FRAME: CPD-25248 "Deoxyfructosyl-L-glutamine"| is formed by the non-enzymatic reaction of the aldehyde group of |FRAME: CPD-15374| with the amino group of |FRAME: GLN| (the Maillard reaction), followed by a spontaneous isomerization of the sugar, referred to as an Amadori rearrangement |CITS: [2675036]|.; natural substrates
   ids: MetaCyc RXN-22790